Regulator: DYNLL1
Type: protein
Organism: Homo sapiens
Identifier: P63167
Protein name: Dynein light chain 1, cytoplasmic

Targets:
- DYNLL1 down-regulates AMBRA1 by binding. PMID 20921139
- DYNLL1 down-regulates the activity of RHOA as a GTPase-activating protein. PMID 32203420